ginsenoside degradation II

Organisms with evidence: not recorded in this copy
Source: MetaCyc
The source copy stores no step order; order and directions below are inferred from shared metabolites.

Identifier: PWY-6412
Pathway class: Ginsenoside Degradation
Expected taxonomic range: Bacteria; Ascomycota

Steps:
1. ginsenoside Rb1 + H2O => ginsenoside Rd + D-glucopyranose (EC 3.2.1.195; RXN-11132)
   enzyme: ginsenoside Rb1 20-O-β-D-(1→6)-glucose-hydrolase, gene not recorded (protein ginsenosidase monomer)
   enzyme: ginsenoside Rb1 20-O-glucosidase, gene not recorded (protein 20-O-multi-glycoside ginsenosidase); activated by Ca2+, Mg2+
   enzyme: ginsenoside Rb1 20-O-β-glucosidase, gene not recorded (protein ginsenoside Rb1 β- glucosidase)
   enzyme: ginsenoside Rb1 20-glucosidase, gene not recorded (protein ginsenosidase type II monomer)
2. ginsenoside Rd + H2O => (20S)-ginsenoside Rg3 + D-glucopyranose (EC 2.3.1.-; RXN-11139)
   enzyme: ginsenoside Rd 20-O-β-glucosidase, gene not recorded (protein ginsenoside Rb1 β- glucosidase)
